Pathway figure: Reactive oxygen species (ROS) and their role in normal (A) and cancer cells before (B) and after (C) introduction of chemotherapeutical agents
Paper: Oxeiptosis – potential in cancer treatment?. Mateusz Kciuk, et al. Expert Rev Mol Med. 2026;28(NA). PMC13148423, F3

Caption: Reactive oxygen species (ROS) and their role in normal (A) and cancer cells before (B) and after (C) introduction of chemotherapeutical agents. In normal cells, ROS levels are tightly controlled, supporting physiological processes such as signal transduction, metabolic regulation, immune defence, cellular repair and survival. In cancer cells, oncogenic mutations, increased mitochondrial activity, glycolytic shifts and dysregulated signalling pathways drive excessive ROS production, which leads to oxidative stress. Chemotherapeutic agents exploit this vulnerability by further increasing ROS to lethal levels. Topoisomerase inhibitors (e.g. doxorubicin) generate ROS via redox cycling, causing DNA damage and triggering cell death; anti-neoplastic antibiotics (e.g. bleomycin) induce ROS through metal ion chelation; arsenic trioxide disrupts mitochondrial function, contributing to the elevated ROS production; elesclomol and disulfiram form complexes with Cu2+, enhancing mitochondrial ROS production. The resulting ROS-mediated cell deaths include apoptosis, necroptosis, ferroptosis, cuproptosis, pyroptosis and potentially oxeiptosis. Inspired by (Ref. 14). Created in BioRender. Kciuk, M. (2025) https://BioRender.com/ppoudr8
